Removing carbon catabolite repression in Parageobacillus thermoglucosidasius DSM 2542
Removing carbon catabolite repression in Parageobacillus thermoglucosidasius DSM 2542. Jinghui Liang, et al. Front Microbiol. 2022;13:985465. PMC9631020, F10

Signal transduction pathway of carbon catabolite repression (CCR) and methylglyoxal pathway in Bacillus subtilis (Görke and Stülke, ; Fujita, ; Landmann et al., ). HPr, phosphocarrier protein; Crh, catabolite repression HPr; CcpA, carbon catabolite protein A; HPrK, HPr kinase; MgsA, methylglyoxal synthase; GAP, glyceraldehyde-3-phosphate; DHAP, dihydroxyacetone phosphate; EI, Enzyme I; EII, Enzyme II; PEP, phosphoenolpyruvate; Glu-6-P, glucose-6-phosphate; FBP, fructose-1,6-bisphosphate; Acetyl-CoA, acetyl-coenzyme A; TCA, tricarboxylic acid cycle; cre, catabolite-response element.
